Long-Chain-3-Hydroxyacyl-CoA Dehydrogenase Deficiency (LCHAD)
Source: PathBank, through Pathway Commons. Organism: Homo sapiens.
Pathway Commons derived these pairs by rule from the database's reactions. Any PMIDs belong to those reactions, and may not test the pair.

Network:
ACAA2 catalyses a step that precedes the step catalysed by ACAT1 [PMID 676035, 3709573, 4721607, 7649996, 7775433, 7923814 and 14 more]; HADHA [PMID 1550553, 4721607, 8241273]; HADHB [PMID 1550553, 3597357, 4062874, 4721607, 7649996, 7775433 and 18 more]; HADH, HSD17B10 [PMID 7567999, 7649996, 7775433, 7846063, 7923814, 7946524 and 13 more].
ACAT1 catalyses a step that precedes the step catalysed by ACAA2 [PMID 676035, 3597357, 3709573, 4062874, 4721607, 7649996 and 17 more]; HADHA [PMID 1550553, 20167786, 34289383]; HADHB [PMID 676035, 1550553, 3597357, 4062874, 7639525, 7649996 and 19 more]; HADH [PMID 676035, 17143551, 17143552, 20195903, 20490924]; HSD17B10 [PMID 676035, 12872843, 17143551, 17143552].
ECHS1 catalyses a step that precedes the step catalysed by HADHA [PMID 1121275]; HADHB [PMID 3597357, 4062874, 7558027, 7649996, 7775433, 7846063 and 20 more]; HADH [PMID 1121275, 2817332, 4452359, 6137188, 7558027, 7567999 and 27 more]; HSD17B10 [PMID 1121275, 4452359, 6137188, 7558027, 7567999, 7649996 and 26 more]; MECR [PMID 4452359, 6137188, 7567999, 7834997, 8962082, 11750882].
HADH catalyses a step that precedes the step catalysed by ACAA2 [PMID 2817332, 3597357, 4062874, 7567999, 7649996, 7775433 and 21 more]; ECHS1 [PMID 1730577, 1912723, 4452359, 6137188, 7318031, 7558027 and 27 more]; HADHA [PMID 1550553, 8687463]; HADHB [PMID 1550553, 2817332, 3597357, 4062874, 7558027, 7567999 and 27 more]; HSD17B10 [PMID 4452359, 6137188, 7567999, 7834997, 8962082, 11750882].
HADHA catalyses a step that precedes the step catalysed by ACAA2 [PMID 1550553, 4721607, 8241273, 18371312]; ACAT1 [PMID 1550553, 3709573, 17371050, 19737925, 20167786, 34289383]; ECHS1, MECR; HADH [PMID 2817332, 10231530]; HSD17B10 [PMID 9553139].
HADHB catalyses a step that precedes the step catalysed by ACAA2 [PMID 1550553, 3597357, 4062874, 4721607, 7649996, 7775433 and 17 more]; ACAT1 [PMID 676035, 1550553, 3709573, 7649996, 7775433, 7923814 and 17 more]; ECHS1 [PMID 1730577, 3597357, 4062874, 7558027, 7649996, 7775433 and 20 more]; HADH [PMID 7558027, 7567999, 7649996, 7775433, 7846063, 7923814 and 20 more]; HSD17B10 [PMID 7558027, 7567999, 7649996, 7775433, 7846063, 7923814 and 19 more]; MECR [PMID 4452359, 6137188, 7567999, 7834997, 8962082, 11750882].
HSD17B10 catalyses a step that precedes the step catalysed by ACAA2 [PMID 7567999, 7649996, 7775433, 7846063, 7923814, 7946524 and 15 more]; ECHS1 [PMID 4452359, 6137188, 7558027, 7567999, 7649996, 7775433 and 23 more]; HADHA; HADHB [PMID 7558027, 7567999, 7649996, 7775433, 7846063, 7923814 and 20 more]; HADH [PMID 4452359, 6137188, 7567999, 7834997, 8962082, 11750882].
MECR catalyses a step that precedes the step catalysed by ACAA2, HADHB [PMID 4452359, 6137188, 7567999, 7834997, 8962082, 11750882]; HADHA, PPT1.
PPT1 catalyses a step that precedes the step catalysed by ACAA2, ACAT1, HADHA, HADHB.
trans-dec-2-enoyl-CoA is consumed under control of ECHS1 [PMID 13295248]; HADHA, HADHB; MECR [PMID 12654921, 18479707].
Each of Coenzyme A, lauroyl-CoA, myristoyl-CoA, octanoyl-CoA, hexanoyl-CoA, decanoyl-CoA is consumed under control of ACAA2, HADHA, HADHB.
acetyl-CoA is consumed under control of ACAA2, ACAT1, HADHA, HADHB.
water is consumed under control of ECHS1, HADHA, HADHB.
Each of hydron, NAD(+), NADH is consumed under control of HADH, HADHA, HADHB, HSD17B10.
3-oxopalmitoyl-CoA is consumed under control of ACAA2, HADH; HADHA, HADHB [PMID 1550553].
palmitoyl-CoA is consumed under control of PPT1.
Each of (S)-3-hydroxypalmitoyl-CoA, (S)-3-hydroxytetradecanoyl-CoA is consumed under control of ECHS1, HADH; HADHA, HADHB [PMID 1550553].
Each of trans-oct-2-enoyl-CoA, trans-dodec-2-enoyl-CoA(4-) is consumed under control of ECHS1 [PMID 13295248]; HADHA, HADHB, MECR.
3-oxohexanoyl-CoA is consumed under control of HADHA, HADHB [PMID 1550553]; HADH, HSD17B10.
(S)-3-hydroxylauroyl-CoA is consumed under control of ECHS1, HADHA, HADHB; HADH [PMID 8687463].
Each of trans-tetradec-2-enoyl-CoA, (E)-hexadec-2-enoyl-CoA(4-) is consumed under control of ECHS1, MECR; HADHA, HADHB [PMID 1550553].
Each of 3-oxolauroyl-CoA, 3-oxotetradecanoyl-CoA is consumed under control of HADHA, HADHB [PMID 1550553]; HADH.
Each of 3-oxooctanoyl-CoA, 3-oxodecanoyl-CoA is consumed under control of ACAA2, HADH, HSD17B10; HADHA, HADHB [PMID 1550553].
Each of (S)-3-hydroxyhexanoyl-CoA, (S)-3-hydroxydecanoyl-CoA, (S)-3-hydroxyoctanoyl-CoA is consumed under control of ECHS1, HADHA, HADHB, HSD17B10; HADH [PMID 8687463].
trans-hex-2-enoyl-CoA is consumed under control of ECHS1 [PMID 20195903, 20490924]; MECR.
butyryl-CoA(4-) is consumed under control of ACAA2 [PMID 20195903, 20490924]; ACAT1.
trans-dec-2-enoyl-CoA is used to produce (S)-3-hydroxydecanoyl-CoA [PMID 13295248]; decanoyl-CoA [PMID 12654921, 18479707].
Coenzyme A is used to produce acetyl-CoA, hexanoyl-CoA, myristoyl-CoA, octanoyl-CoA.
acetyl-CoA is used to produce 3-oxodecanoyl-CoA, 3-oxohexanoyl-CoA, 3-oxolauroyl-CoA, 3-oxooctanoyl-CoA, 3-oxopalmitoyl-CoA, 3-oxotetradecanoyl-CoA, Coenzyme A.
water is used to produce (S)-3-hydroxydecanoyl-CoA, (S)-3-hydroxyhexanoyl-CoA, (S)-3-hydroxylauroyl-CoA, (S)-3-hydroxyoctanoyl-CoA, (S)-3-hydroxypalmitoyl-CoA, (S)-3-hydroxytetradecanoyl-CoA.
Each of hydron, NADH is used to produce (S)-3-hydroxydecanoyl-CoA, (S)-3-hydroxyhexanoyl-CoA, (S)-3-hydroxylauroyl-CoA, (S)-3-hydroxyoctanoyl-CoA, (S)-3-hydroxypalmitoyl-CoA, (S)-3-hydroxytetradecanoyl-CoA, NAD(+).
3-oxopalmitoyl-CoA is used to produce (S)-3-hydroxypalmitoyl-CoA, NAD(+), acetyl-CoA; myristoyl-CoA [PMID 1550553].
lauroyl-CoA is used to produce 3-oxotetradecanoyl-CoA, Coenzyme A.
palmitoyl-CoA is used to produce Coenzyme A, hexadecanoic acid.
myristoyl-CoA is used to produce 3-oxopalmitoyl-CoA, Coenzyme A.
octanoyl-CoA is used to produce 3-oxodecanoyl-CoA, Coenzyme A.
NAD(+) is used to produce 3-oxodecanoyl-CoA, 3-oxohexanoyl-CoA, 3-oxolauroyl-CoA, 3-oxooctanoyl-CoA, 3-oxopalmitoyl-CoA, 3-oxotetradecanoyl-CoA, NADH, hydron.
(S)-3-hydroxypalmitoyl-CoA is used to produce (E)-hexadec-2-enoyl-CoA(4-), NADH, hydron, water; 3-oxopalmitoyl-CoA [PMID 1550553].
(S)-3-hydroxytetradecanoyl-CoA is used to produce NADH, hydron, trans-tetradec-2-enoyl-CoA, water; 3-oxotetradecanoyl-CoA [PMID 1550553, 1651711, 7150615, 8188243, 8687463, 9553139 and 2 more].
trans-oct-2-enoyl-CoA is used to produce octanoyl-CoA; (S)-3-hydroxyoctanoyl-CoA [PMID 8012501, 8188243, 13295248].
hexanoyl-CoA is used to produce 3-oxooctanoyl-CoA, Coenzyme A.
3-oxohexanoyl-CoA is used to produce (S)-3-hydroxyhexanoyl-CoA, NAD(+).
(S)-3-hydroxylauroyl-CoA is used to produce NADH, hydron, water; 3-oxolauroyl-CoA [PMID 1550553, 1651711, 7150615, 8188243, 8687463, 9553139 and 2 more]; trans-dodec-2-enoyl-CoA(4-) [PMID 8012501, 8188243].
trans-tetradec-2-enoyl-CoA is used to produce myristoyl-CoA; (S)-3-hydroxytetradecanoyl-CoA [PMID 1550553].
3-oxolauroyl-CoA is used to produce NAD(+); (S)-3-hydroxylauroyl-CoA [PMID 1550553, 1651711, 7150615, 8188243, 8687463, 9553139 and 2 more].
3-oxooctanoyl-CoA is used to produce (S)-3-hydroxyoctanoyl-CoA, NAD(+), acetyl-CoA; hexanoyl-CoA [PMID 1121274, 1679347, 3194209, 6378901, 8241273].
(S)-3-hydroxyhexanoyl-CoA is used to produce NADH, hydron, trans-hex-2-enoyl-CoA, water; 3-oxohexanoyl-CoA [PMID 1550553, 1651711, 7150615, 8188243, 8687463, 9553139 and 2 more].
(S)-3-hydroxydecanoyl-CoA is used to produce NADH, hydron, trans-dec-2-enoyl-CoA, water; 3-oxodecanoyl-CoA [PMID 1550553, 1651711, 7150615, 8188243, 8687463, 9553139 and 2 more].
decanoyl-CoA is used to produce 3-oxolauroyl-CoA, Coenzyme A.
3-oxodecanoyl-CoA is used to produce NAD(+), acetyl-CoA; octanoyl-CoA [PMID 1550553]; (S)-3-hydroxydecanoyl-CoA [PMID 1550553, 1651711, 7150615, 8188243, 8687463, 9553139 and 2 more].
(S)-3-hydroxyoctanoyl-CoA is used to produce NADH, hydron, trans-oct-2-enoyl-CoA, water; 3-oxooctanoyl-CoA [PMID 1550553, 1651711, 7150615, 8188243, 8687463, 9553139 and 2 more].
trans-hex-2-enoyl-CoA is used to produce hexanoyl-CoA [PMID 12654921]; (S)-3-hydroxyhexanoyl-CoA [PMID 8012501, 8188243].
3-oxotetradecanoyl-CoA is used to produce (S)-3-hydroxytetradecanoyl-CoA, NAD(+).
trans-dodec-2-enoyl-CoA(4-) is used to produce lauroyl-CoA; (S)-3-hydroxylauroyl-CoA [PMID 8012501, 8188243, 13295248].
butyryl-CoA(4-) is used to produce 3-oxohexanoyl-CoA, Coenzyme A.
(E)-hexadec-2-enoyl-CoA(4-) is used to produce palmitoyl-CoA; (S)-3-hydroxypalmitoyl-CoA [PMID 1550553, 8012501, 8188243].
ACAA2 controls production of 3-oxodecanoyl-CoA, 3-oxohexanoyl-CoA, 3-oxolauroyl-CoA, 3-oxooctanoyl-CoA, 3-oxopalmitoyl-CoA, 3-oxotetradecanoyl-CoA, Coenzyme A, acetyl-CoA, hexanoyl-CoA, myristoyl-CoA, octanoyl-CoA.
ACAT1 controls production of 3-oxohexanoyl-CoA, Coenzyme A.
ECHS1 controls production of (E)-hexadec-2-enoyl-CoA(4-), (S)-3-hydroxypalmitoyl-CoA, (S)-3-hydroxytetradecanoyl-CoA, trans-dec-2-enoyl-CoA, trans-dodec-2-enoyl-CoA(4-), trans-hex-2-enoyl-CoA, trans-oct-2-enoyl-CoA, trans-tetradec-2-enoyl-CoA, water; (S)-3-hydroxylauroyl-CoA [PMID 1730577, 13295248]; (S)-3-hydroxyhexanoyl-CoA, (S)-3-hydroxyoctanoyl-CoA [PMID 13295248]; (S)-3-hydroxydecanoyl-CoA [PMID 1730577, 1912723, 7318031, 13295248].
HADH controls production of (S)-3-hydroxydecanoyl-CoA, (S)-3-hydroxyhexanoyl-CoA, (S)-3-hydroxylauroyl-CoA, (S)-3-hydroxyoctanoyl-CoA, (S)-3-hydroxypalmitoyl-CoA, (S)-3-hydroxytetradecanoyl-CoA, 3-oxopalmitoyl-CoA, 3-oxotetradecanoyl-CoA, NAD(+), NADH, hydron; 3-oxodecanoyl-CoA, 3-oxohexanoyl-CoA, 3-oxolauroyl-CoA, 3-oxooctanoyl-CoA [PMID 8687463].
Each of HADHA, HADHB controls production of (E)-hexadec-2-enoyl-CoA(4-), (S)-3-hydroxydecanoyl-CoA, (S)-3-hydroxyhexanoyl-CoA, (S)-3-hydroxylauroyl-CoA, (S)-3-hydroxyoctanoyl-CoA, 3-oxodecanoyl-CoA, 3-oxohexanoyl-CoA, 3-oxolauroyl-CoA, 3-oxooctanoyl-CoA, Coenzyme A, NAD(+), NADH, acetyl-CoA, hexanoyl-CoA, hydron, trans-dec-2-enoyl-CoA, trans-dodec-2-enoyl-CoA(4-), trans-oct-2-enoyl-CoA, trans-tetradec-2-enoyl-CoA, water; (S)-3-hydroxypalmitoyl-CoA, (S)-3-hydroxytetradecanoyl-CoA, 3-oxopalmitoyl-CoA, 3-oxotetradecanoyl-CoA, myristoyl-CoA, octanoyl-CoA [PMID 1550553].
HSD17B10 controls production of (S)-3-hydroxydecanoyl-CoA, (S)-3-hydroxyhexanoyl-CoA, (S)-3-hydroxyoctanoyl-CoA, 3-oxodecanoyl-CoA, 3-oxohexanoyl-CoA, 3-oxooctanoyl-CoA, NAD(+), NADH, hydron.
MECR controls production of hexanoyl-CoA, lauroyl-CoA, myristoyl-CoA, octanoyl-CoA, palmitoyl-CoA; decanoyl-CoA [PMID 12654921, 18479707].
PPT1 controls production of Coenzyme A, hexadecanoic acid.
trans-dec-2-enoyl-CoA reacts with water.
Coenzyme A reacts with 3-oxodecanoyl-CoA, 3-oxooctanoyl-CoA, 3-oxopalmitoyl-CoA.
acetyl-CoA reacts with butyryl-CoA(4-), decanoyl-CoA, hexanoyl-CoA, lauroyl-CoA, myristoyl-CoA, octanoyl-CoA.
water reacts with (E)-hexadec-2-enoyl-CoA(4-), trans-dodec-2-enoyl-CoA(4-), trans-hex-2-enoyl-CoA, trans-oct-2-enoyl-CoA, trans-tetradec-2-enoyl-CoA.
hydron reacts with 3-oxodecanoyl-CoA, 3-oxohexanoyl-CoA, 3-oxolauroyl-CoA, 3-oxooctanoyl-CoA, 3-oxopalmitoyl-CoA, 3-oxotetradecanoyl-CoA, NADH.
3-oxopalmitoyl-CoA reacts with NADH.
NAD(+) reacts with (S)-3-hydroxydecanoyl-CoA, (S)-3-hydroxyhexanoyl-CoA, (S)-3-hydroxylauroyl-CoA, (S)-3-hydroxyoctanoyl-CoA, (S)-3-hydroxypalmitoyl-CoA, (S)-3-hydroxytetradecanoyl-CoA.
NADH reacts with 3-oxodecanoyl-CoA, 3-oxohexanoyl-CoA, 3-oxolauroyl-CoA, 3-oxooctanoyl-CoA, 3-oxotetradecanoyl-CoA.
Found in complexes with one another: HADHA, HADHB [PMID 8163672, 14681455, 29915090].

Genes (9): ACAA2, ACAT1, ECHS1, HADH, HADHA, HADHB, HSD17B10, MECR, PPT1
Small molecules (32): (E)-hexadec-2-enoyl-CoA(4-); (S)-3-hydroxydecanoyl-CoA; (S)-3-hydroxyhexanoyl-CoA; (S)-3-hydroxylauroyl-CoA; (S)-3-hydroxyoctanoyl-CoA; (S)-3-hydroxypalmitoyl-CoA; (S)-3-hydroxytetradecanoyl-CoA; 3-oxodecanoyl-CoA; 3-oxohexanoyl-CoA; 3-oxolauroyl-CoA; 3-oxooctanoyl-CoA; 3-oxopalmitoyl-CoA; 3-oxotetradecanoyl-CoA; Coenzyme A; NAD(+); NADH; acetyl-CoA; butyryl-CoA(4-); decanoyl-CoA; hexadecanoic acid; hexanoyl-CoA; hydron; lauroyl-CoA; myristoyl-CoA; octanoyl-CoA; palmitoyl-CoA; trans-dec-2-enoyl-CoA; trans-dodec-2-enoyl-CoA(4-); trans-hex-2-enoyl-CoA; trans-oct-2-enoyl-CoA; trans-tetradec-2-enoyl-CoA; water